Category: Wounds and Injuries
Organism: Homo sapiens
Source: DisGeNet, disease

Members (18):
CALCA, CXCL1, CXCL2, EGF, FGF2, GC, HMOX1, ICAM1, IL6, LAMA3, LAMB3, LAMC2, LTF, LUM, MMP8, MPO, SPP1, TNF